Ribosomal protein S6 kinase alpha-2 (gene RPS6KA2, UniProt Q15349, HMDBP01159, locus 6q27); also called 90 kDa ribosomal protein S6 kinase 2, MAP kinase-activated protein kinase 1c, MAPK-activated protein kinase 1c, MAPKAP kinase 1c, MAPKAPK-1c, RSK-3, Ribosomal S6 kinase 3, S6K-alpha-2, p90-RSK 2, p90RSK2, pp90RSK3

Organism: Homo sapiens
EC: 2.7.11.1
Location: Nucleus
General function: Involved in protein serine/threonine kinase activity
Specific function: Serine/threonine kinase that may play a role in mediating the growth-factor and stress induced activation of the transcription factor CREB
Domains: Pkinase (PF00069), Pkinase_C (PF00433)

Associated metabolites:
Magnesium

Gene Ontology:
Function: cation binding; protein kinase activity; protein serine/threonine kinase activity; kinase activity; nucleoside binding; transferase activity, transferring phosphorus-containing groups; purine nucleoside binding; transferase activity; adenyl nucleotide binding; catalytic activity; binding; adenyl ribonucleotide binding; atp binding; magnesium ion binding; metal ion binding; ion binding
Process: metabolic process; intracellular protein kinase cascade; signal transmission via phosphorylation event; protein amino acid phosphorylation; signal transmission; signaling process; phosphorylation; phosphate metabolic process; phosphorus metabolic process; cellular metabolic process

References:
PMID 14574404, PMID 15489334, PMID 19369195, PMID 17370265, PMID 17344846, PMID 17192257, PMID 7623830, PMID 8141249